Organism: Yersinia pseudotuberculosis serotype I (strain IP32953)

Sub-pathway: dTMP from thymine
Step 1 of 2: Thymidine phosphorylase, gene deoA (YPTB0582), UniProt Q66EV9, EC 2.4.2.4
  thymidine + phosphate = 2-deoxy-alpha-D-ribose 1-phosphate + thymine [RHEA:16037]
  Evidence for the pathway: by sequence model

Pathway: dTMP biosynthesis via salvage pathway (pyrimidine metabolism) in Yersinia pseudotuberculosis serotype I (strain IP32953).
